Organism: Homo sapiens

Regulation collected from pathway and interaction resources:
ATPAF2 (ATP synthase mitochondrial F1 complex assembly factor 2) acts on [this gene product] [ACSN, SPIKE; PMID 11410595, 14701807, 14757859, 18953340]
E2F1 (Transcription factor E2F1) activates [this gene product] [ACSN, SPIKE; PMID 15897325, 18319725]
Signalling regulators without a cited paper, each activates [this gene product]: ESR1, FOXA1 [Wang]
Binding partners, no direction known: ATP5F1A [HINT, IntAct; PMID 27499296, 33961781, 37244256, 30021884]; ATP5PD [HINT, IntAct; PMID 33961781, 37244256, 30021884]

Intercellular roles and location: extracellular, intracellular, receptor

Target: ATP5PF
Identifier: P18859
Protein name: ATP synthase peripheral stalk subunit F6, mitochondrial